One lipid class (a kind of Glycerophosphoglycerophosphoglycerols), from SwissLipids.
SMILES: OC(COP([O-])(=O)OC[C@@H](COC([*])=O)OC([*])=O)COP([O-])(=O)OC[C@@H](COC([*])=O)OC([*])=O

This is Cardiolipin.